Pathway figure: Involvement of Endoplasmic Reticulum Stress in TULP1 Induced Retinal Degeneration
Paper: Involvement of Endoplasmic Reticulum Stress in TULP1 Induced Retinal Degeneration. Glenn P. Lobo, et al. PLoS One. 2016;11(3):e0151806. PMC4795779, F1
Possible Homo sapiens genes, matched automatically to the figure's text: ATF6, EIF2A, XBP1, ATF4
Possible Mus musculus genes, matched automatically to the figure's text: Atf6, Eif2a, Xbp1, Atf4

Caption: Accumulation of misfolded proteins in the ER lumen causes the chaperone protein BiP to dissociate from the three stress transducers PERK, IRE1 and ATF6. Loss of BiP binding, allows for either oligomerization or phosphorylation of the ER transducers, resulting in activation of their corresponding downstream signaling pathways. Prolonged signaling by the ER transducers and an inability of the cell to eliminate misfolded proteins via the endoplasmic reticulum associated degradation (ERAD) pathway leads to an upregulation of the pro-apoptotic transcription factor CHOP.
